# UDP-alpha-D-galactose:NAD+ 6-oxidoreductase
KEGG reaction R00501

[Equation]
UDP-alpha-D-galactose + 2 NAD+ + H2O <=> UDP-D-galacturonate + 2 NADH + 2 H+

[Compounds]
  H2O (C00001, H2O)
  NAD+ (C00003, C21H28N7O14P2)
  NADH (C00004, C21H29N7O14P2)
  UDP-alpha-D-galactose (C00052, C15H24N2O17P2)
  H+ (C00080, H)
  UDP-D-galacturonate (C00617, C15H22N2O18P2)

[Substrate-product pairs]
  NAD+ / NADH (RC00001)
  UDP-alpha-D-galactose / UDP-D-galacturonate (RC00291)

[Pathways]
  Amino sugar and nucleotide sugar metabolism (map00520)
  Metabolic pathways (map01100)
  Biosynthesis of nucleotide sugars (map01250)

[Enzymes]
  (EC 1.1.1.-)

[Comment]
  UDP-D-galactose dehydrogenase, plant
